copper(II) aspirinate
organism not stated, Comparative Toxicogenomics Database, MeSH C507908

Effects on cell and tissue processes:
- copper(II) aspirinate results in increased removal of superoxide radicals (PMID 22659117)
- [copper(II) aspirinate results in increased removal of superoxide radicals] which results in increased chemical synthesis of Hydrogen Peroxide (PMID 22659117)
